MNXR195285: reaction in the MetaNetX namespace

Reaction: Enzyme-inhibitor complex = N-Methyl-N-{2-[(1-naphthylsulfonyl)amino]-5-[(1-naphthylsulfonyl)oxy]benzoyl}-L-glutamic acid + MurA
Not balanced or not checked.
Compounds:
- Enzyme-inhibitor complex (MNXM1099741; sabiorkM:30233)
- N-Methyl-N-{2-[(1-naphthylsulfonyl)amino]-5-[(1-naphthylsulfonyl)oxy]benzoyl}-L-glutamic acid (MNXM1137560; sabiorkM:32401)
- MurA (MNXM1137561; sabiorkM:32402)

The same reaction in each source database:
- SABIO-RK 15924: N-Methyl-N-{2-[(1-naphthylsulfonyl)amino]-5-[(1-naphthylsulfonyl)oxy]benzoyl}-L-glutamic acid + MurA = Enzyme-inhibitor complex
